A drug

## Properties
  Formula: C35H57NO13(R1)(R2). C4H6O6

## Efficacy
  Antibacterial, Protein biosynthesis inhibitor

## Targets
  50S ribosomal subunit

## Pathways of the targets
  Ribosome (ko03010)

## Class
  Antibacterial
  DG01551  Macrolide antibiotic
  DG01876  16-Membered ring macrolide antibiotic

Name of this drug: Kitasamycin tartrate (JP18)
KEGG drug D02000
Also called: Leucomycin tartrate (TN)

## Classification
  Drug groups > Antibacterial > DG01551  Macrolide antibiotic > DG01876  16-Membered ring macrolide antibiotic > DG01203  Kitasamycin
  Antimicrobials > Antibacterials > Protein biosynthesis inhibitor > Macrolide
  Drugs listed in the Japanese Pharmacopoeia > Chemicals

## Comment
  Same as: C13500
  Chemical structure group: DG01203

## Cross-references
  CAS: 37280-56-1
  PubChem: 7849062
  NIKKAJI: J2.207.189K
